Delta(3)-Delta(2)-enoyl-CoA isomerase
Rhea reaction RHEA:45228

Enzyme classification: EC 5.3.3.8, Delta(3)-Delta(2)-enoyl-CoA isomerase
Equation: a (3E)-enoyl-CoA = a 4-saturated (2E)-enoyl-CoA
Left side:
- a (3E)-enoyl-CoA [trans-3-enoyl-CoA(4−)]: CHEBI:58521; formula C25H35N7O17P3SR, charge -4; SMILES [1*]/C=C/CC(=O)SCCNC(=O)CCNC(=O)[C@H](O)C(C)(C)COP(=O)([O-])OP(=O)([O-])OC[C@H]1O[C@@H](n2cnc3c(N)ncnc32)[C@H](O)[C@@H]1OP(=O)([O-])[O-]
Right side:
- a 4-saturated (2E)-enoyl-CoA [4-saturated trans-2-enoyl-CoA(4−)]: CHEBI:85097; formula C25H35N7O17P3SR, charge -4; SMILES *C/C=C/C(=O)SCCNC(=O)CCNC(=O)[C@H](O)C(C)(C)COP(=O)([O-])OP(=O)([O-])OC[C@H]1O[C@@H](n2cnc3c(N)ncnc32)[C@H](O)[C@@H]1OP(=O)([O-])[O-]
Reaction SMILES (left to right): [1*]/C=C/CC(=O)SCCNC(=O)CCNC(=O)[C@H](O)C(C)(C)COP(=O)([O-])OP(=O)([O-])OC[C@H]1O[C@@H](N2C=NC3=C2N=CN=C3N)[C@H](O)[C@@H]1OP(=O)([O-])[O-]>>*C/C=C/C(=O)SCCNC(=O)CCNC(=O)[C@H](O)C(C)(C)COP(=O)([O-])OP(=O)([O-])OC[C@H]1O[C@@H](N2C=NC3=C2N=CN=C3N)[C@H](O)[C@@H]1OP(=O)([O-])[O-]
Status: approved, chemically balanced.
Gene Ontology function: GO:0004165 delta(3)-delta(2)-enoyl-CoA isomerase activity
Cross-references: MetaCyc RXN-7836
General form of 21 reaction(s):
- (3E)-hexenoyl-CoA = (2E)-hexenoyl-CoA (RHEA:45736)
- (3E)-decenoyl-CoA = (2E)-decenoyl-CoA (RHEA:45752)
- (3E)-nonenoyl-CoA = (2E)-nonenoyl-CoA (RHEA:46068)
- (3E,5Z)-tetradecadienoyl-CoA = (2E,5Z)-tetradecadienoyl-CoA (RHEA:47464)
- (3E)-tetradecenoyl-CoA = (2E)-tetradecenoyl-CoA (RHEA:47476)
- (3E)-octenoyl-CoA = (2E)-octenoyl-CoA (RHEA:49852)
- (3E,5Z)-octadienoyl-CoA = (2E,5Z)-octadienoyl-CoA (RHEA:49932)
- (3E)-hexadecenoyl-CoA = (2E)-hexadecenoyl-CoA (RHEA:83231)
- (3E,7Z,10Z,13Z,16Z,19Z)-docosahexaenoyl-CoA = (2E,7Z,10Z,13Z,16Z,19Z)-docosahexaenoyl-CoA (RHEA:84219)
- (2E,5Z,8Z)-tetradecatrienoyl-CoA = (3E,5Z,8Z)-tetradecatrienoyl-CoA (RHEA:84487)
- (2E,5Z,8Z,11Z)-tetradecatetraenoyl-CoA = (3E,5Z,8Z,11Z)-tetradecatetraenoyl-CoA (RHEA:84491)
- (2E,5Z,8Z,11Z,14Z,17Z)-eicosahexaenoyl-CoA = (3E,5Z,8Z,11Z,14Z,17Z)-eicosahexaenoyl-CoA (RHEA:84495)
- (2E,5Z,8Z,11Z,14Z)-eicosatetraenoyl-CoA = (3E,5Z,8Z,11Z,14Z)-eicosapentaenoyl-CoA (RHEA:84503)
- (3E,8Z)-tetradecadienoyl-CoA = (2E,8Z)-tetradecadienoyl-CoA (RHEA:84547)
- (3E,8Z,11Z)-tetradecatrienoyl-CoA = (2E,8Z,11Z)-tetradecatrienoyl-CoA (RHEA:84555)
- (3E,7Z)-decadienoyl-CoA = (2E,7Z)-decadienoyl-CoA (RHEA:84559)
- (3E,7Z,10Z)-hexadecatrienoyl-CoA = (2E,7Z,10Z)-hexadecatrienoyl-CoA (RHEA:84563)
- (3E,8Z,11Z,14Z,17Z)-eicosapentaenoyl-CoA = (2E,8Z,11Z,14Z,17Z)-eicosapentaenoyl-CoA (RHEA:84783)
- (3E,7Z,10Z,13Z)-hexadecatetraenoyl-CoA = (2E,7Z,10Z,13Z)-hexadecatetraenoyl-CoA (RHEA:84843)
- (3E,7Z,10Z,13Z,16Z)-docosapentaenoyl-CoA = (2E,7Z,10Z,13Z,16Z)-docosapentaenoyl-CoA (RHEA:84851)
- (3E,8Z,11Z,14Z)-eicosatetraenoyl-CoA = (2E,8Z,11Z,14Z)-eicosatetraenoyl-CoA (RHEA:84855)

Enzymes curated in Swiss-Prot (149 proteins, 134 organisms):
- Arabidopsis thaliana (Mouse-ear cress): ECI1, Enoyl-CoA delta isomerase 1, peroxisomal (O04469; experimental; PMID:18657232); ECI2, Enoyl-CoA delta isomerase 2, peroxisomal (O23299; experimental; PMID:18657232); ECI3, Enoyl-CoA delta isomerase 3 (O23300; experimental; PMID:18657232); MFP2, Peroxisomal fatty acid beta-oxidation multifunctional protein MFP2 (Q9ZPI5; curator inference); AIM1, Peroxisomal fatty acid beta-oxidation multifunctional protein AIM1 (Q9ZPI6; curator inference)
- Cucumis sativus (Cucumber): Glyoxysomal fatty acid beta-oxidation multifunctional protein MFP-a (Q39659; experimental; PMID:8051146)
- Homo sapiens (Human): ECI2, Enoyl-CoA delta isomerase 2 (O75521; physiological direction left-to-right; experimental; PMID:25515061); ECHS1, Enoyl-CoA hydratase, mitochondrial (P30084; physiological direction left-to-right; by similarity); ECI1, Enoyl-CoA delta isomerase 1, mitochondrial (P42126; physiological direction left-to-right; experimental; PMID:7818490, PMID:26474213); EHHADH, Peroxisomal bifunctional enzyme (Q08426; physiological direction left-to-right; by similarity)
- Mus musculus (Mouse): Eci1, Enoyl-CoA delta isomerase 1, mitochondrial (P42125; physiological direction left-to-right; by similarity); Eci3, Enoyl-CoA delta isomerase 3, peroxisomal (Q78JN3; physiological direction left-to-right; experimental; PMID:24344334); Echs1, Enoyl-CoA hydratase, mitochondrial (Q8BH95; physiological direction left-to-right; by similarity); Ehhadh, Peroxisomal bifunctional enzyme (Q9DBM2; physiological direction left-to-right; by similarity); Eci2, Enoyl-CoA delta isomerase 2 (Q9WUR2; physiological direction left-to-right; experimental; PMID:24344334)
- Oryza sativa subsp. japonica (Rice): MFP, Peroxisomal fatty acid beta-oxidation multifunctional protein (Q8W1L6; experimental; PMID:11706039)
- Rattus norvegicus (Rat): Ehhadh, Peroxisomal bifunctional enzyme (P07896; physiological direction left-to-right; curator inference; PMID:11781327); Echs1, Enoyl-CoA hydratase, mitochondrial (P14604; physiological direction left-to-right; experimental; PMID:10074351); Eci1, Enoyl-CoA delta isomerase 1, mitochondrial (P23965; physiological direction left-to-right; experimental; PMID:8218206); Eci2, Enoyl-CoA delta isomerase 2 (Q5XIC0; physiological direction left-to-right; experimental; PMID:11781327)
- Acinetobacter baumannii (strain AB0057): fadB, Fatty acid oxidation complex subunit alpha (B7I3P1; by sequence model)
- Acinetobacter baumannii (strain AB307-0294): fadB, Fatty acid oxidation complex subunit alpha (B7H1I0; by sequence model)
- Acinetobacter baumannii (strain ACICU): fadB, Fatty acid oxidation complex subunit alpha (B2I2J9; by sequence model)
- Acinetobacter baumannii (strain AYE): fadB, Fatty acid oxidation complex subunit alpha (B0VE45; by sequence model)
- Acinetobacter baumannii (strain SDF): fadB, Fatty acid oxidation complex subunit alpha (B0VLX4; by sequence model)
- Acinetobacter baylyi (strain ATCC 33305 / BD413 / ADP1): fadB, Fatty acid oxidation complex subunit alpha (Q6FF68; by sequence model)
- Aeromonas hydrophila subsp. hydrophila (strain ATCC 7966 / DSM 30187 / BCRC 13018 / CCUG 14551 / JCM 1027 / KCTC 2358 / NCIMB 9240 / NCTC 8049): fadB, Fatty acid oxidation complex subunit alpha (A0KEL1; by sequence model)
- Aeromonas salmonicida (strain A449): fadB, Fatty acid oxidation complex subunit alpha (A4STF2; by sequence model)
- Aliivibrio fischeri (strain ATCC 700601 / ES114) (Vibrio fischeri): fadB, Fatty acid oxidation complex subunit alpha (Q5E8X6; by sequence model)
- Aliivibrio fischeri (strain MJ11) (Vibrio fischeri): fadB, Fatty acid oxidation complex subunit alpha (B5FEW8; by sequence model)
- Aliivibrio salmonicida (strain LFI1238) (Vibrio salmonicida (strain LFI1238)): fadB, Fatty acid oxidation complex subunit alpha (B6EGU2; by sequence model)
- Bos taurus (Bovine): ECHS1, Enoyl-CoA hydratase, mitochondrial (Q58DM8; physiological direction left-to-right; by similarity)
- Brassica napus (Rape): Glyoxysomal fatty acid beta-oxidation multifunctional protein MFP-a (O49809)
- Cavia porcellus (Guinea pig): EHHADH, Peroxisomal bifunctional enzyme (P55100; physiological direction left-to-right; by similarity)
- Citrobacter koseri (strain ATCC BAA-895 / CDC 4225-83 / SGSC4696): fadB, Fatty acid oxidation complex subunit alpha (A8ACZ4; by sequence model)
- Colwellia psychrerythraea (strain 34H / ATCC BAA-681) (Vibrio psychroerythus): fadB, Fatty acid oxidation complex subunit alpha (Q489W3; by sequence model)
- Cronobacter sakazakii (strain ATCC BAA-894) (Enterobacter sakazakii): fadB, Fatty acid oxidation complex subunit alpha (A7MQP0; by sequence model)
- Danio rerio (Zebrafish) (Brachydanio rerio): ehhadh, Peroxisomal bifunctional enzyme (Q6NYL3; physiological direction left-to-right; by similarity)
- Ectopseudomonas mendocina (strain ymp) (Pseudomonas mendocina): fadB, Fatty acid oxidation complex subunit alpha (A4XSM8; by sequence model)
- Ectopseudomonas oleovorans (Pseudomonas oleovorans): fadB, Fatty acid oxidation complex subunit alpha (Q93Q12; by sequence model)
- Enterobacter cloacae: fadB, Fatty acid oxidation complex subunit alpha (Q9F0Y7; by sequence model)
- Enterobacter sp. (strain 638): fadB, Fatty acid oxidation complex subunit alpha (A4WFX4; by sequence model)
- Escherichia coli (strain 55989 / EAEC): fadB, Fatty acid oxidation complex subunit alpha (B7L9A7; by sequence model)
- Escherichia coli (strain ATCC 8739 / DSM 1576 / NBRC 3972 / NCIMB 8545 / WDCM 00012 / Crooks): fadB, Fatty acid oxidation complex subunit alpha (B1IW61; by sequence model)
- Escherichia coli (strain K12 / DH10B): fadB, Fatty acid oxidation complex subunit alpha (B1XAK8; by sequence model)
- Escherichia coli (strain K12 / MC4100 / BW2952): fadB, Fatty acid oxidation complex subunit alpha (C5A020; by sequence model)
- Escherichia coli (strain K12): fadB, Fatty acid oxidation complex subunit alpha (P21177; by sequence model)
- Escherichia coli (strain SE11): fadB, Fatty acid oxidation complex subunit alpha (B6I4I6; by sequence model)
- Escherichia coli (strain SMS-3-5 / SECEC): fadB, Fatty acid oxidation complex subunit alpha (B1LM32; by sequence model)
- Escherichia coli (strain UTI89 / UPEC): fadB, Fatty acid oxidation complex subunit alpha (Q1R466; by sequence model)
- Escherichia coli O127:H6 (strain E2348/69 / EPEC): fadB, Fatty acid oxidation complex subunit alpha (B7UNH4; by sequence model)
- Escherichia coli O139:H28 (strain E24377A / ETEC): fadB, Fatty acid oxidation complex subunit alpha (A7ZU51; by sequence model)
- Escherichia coli O157:H7: fadB, Fatty acid oxidation complex subunit alpha (Q8X8I2; by sequence model)
- Escherichia coli O157:H7 (strain EC4115 / EHEC): fadB, Fatty acid oxidation complex subunit alpha (B5YY93; by sequence model)
- Escherichia coli O17:K52:H18 (strain UMN026 / ExPEC): fadB, Fatty acid oxidation complex subunit alpha (B7NFE7; by sequence model)
- Escherichia coli O45:K1 (strain S88 / ExPEC): fadB, Fatty acid oxidation complex subunit alpha (B7MHD1; by sequence model)
- Escherichia coli O6:H1 (strain CFT073 / ATCC 700928 / UPEC): fadB, Fatty acid oxidation complex subunit alpha (Q8FBI2; by sequence model)
- Escherichia coli O6:K15:H31 (strain 536 / UPEC): fadB, Fatty acid oxidation complex subunit alpha (Q0TAL0; by sequence model)
- Escherichia coli O7:K1 (strain IAI39 / ExPEC): fadB, Fatty acid oxidation complex subunit alpha (B7NV20; by sequence model)
- Escherichia coli O8 (strain IAI1): fadB, Fatty acid oxidation complex subunit alpha (B7M649; by sequence model)
- Escherichia coli O81 (strain ED1a): fadB, Fatty acid oxidation complex subunit alpha (B7N2F2; by sequence model)
- Escherichia coli O9:H4 (strain HS): fadB, Fatty acid oxidation complex subunit alpha (A8A6V1; by sequence model)
- Escherichia fergusonii (strain ATCC 35469 / DSM 13698 / CCUG 18766 / IAM 14443 / JCM 21226 / LMG 7866 / NBRC 102419 / NCTC 12128 / CDC 0568-73): fadB, Fatty acid oxidation complex subunit alpha (B7LTY9; by sequence model)
- Idiomarina loihiensis (strain ATCC BAA-735 / DSM 15497 / L2-TR): fadB, Fatty acid oxidation complex subunit alpha (Q5QXH7; by sequence model)
- Klebsiella pneumoniae subsp. pneumoniae (strain ATCC 700721 / MGH 78578): fadB, Fatty acid oxidation complex subunit alpha (A6TGM4; by sequence model)
- Klebsiella variicola (strain 342) (Klebsiella pneumoniae): fadB, Fatty acid oxidation complex subunit alpha (B5XYH0; by sequence model)
- Pectobacterium atrosepticum (strain SCRI 1043 / ATCC BAA-672) (Erwinia carotovora subsp. atroseptica): fadB, Fatty acid oxidation complex subunit alpha (Q6DAP5; by sequence model)
- Photobacterium profundum (strain SS9): fadB, Fatty acid oxidation complex subunit alpha (Q6LW06; by sequence model)
- Photorhabdus laumondii subsp. laumondii (strain DSM 15139 / CIP 105565 / TT01) (Photorhabdus luminescens subsp. laumondii): fadB, Fatty acid oxidation complex subunit alpha (Q7MZ92; by sequence model)
- Pongo abelii (Sumatran orangutan) (Pongo pygmaeus abelii): EHHADH, Peroxisomal bifunctional enzyme (Q5R5M8; physiological direction left-to-right; by similarity); ECHS1, Enoyl-CoA hydratase, mitochondrial (Q5R646; physiological direction left-to-right; by similarity)
- Pseudomonas aeruginosa (strain ATCC 15692 / DSM 22644 / CIP 104116 / JCM 14847 / LMG 12228 / 1C / PRS 101 / PAO1): fadB, Fatty acid oxidation complex subunit alpha (Q9HZJ2; by sequence model)
- Pseudomonas aeruginosa (strain LESB58): fadB, Fatty acid oxidation complex subunit alpha (B7UYR6; by sequence model)
- Pseudomonas aeruginosa (strain UCBPP-PA14): fadB, Fatty acid oxidation complex subunit alpha (Q02PH8; by sequence model)
- Pseudomonas entomophila (strain DSM 28517 / CCUG 61470 / CECT 7985 / L48): fadB, Fatty acid oxidation complex subunit alpha (Q1I7D4; by sequence model)
- Pseudomonas fluorescens (strain ATCC BAA-477 / NRRL B-23932 / Pf-5): fadB, Fatty acid oxidation complex subunit alpha (Q4KFC4; by sequence model)
- Pseudomonas fluorescens (strain Pf0-1): fadB, Fatty acid oxidation complex subunit alpha (Q3K9D8; by sequence model)
- Pseudomonas fluorescens (strain SBW25): fadB, Fatty acid oxidation complex subunit alpha (C3K613; by sequence model)
- Pseudomonas fragi: fadB, Fatty acid oxidation complex subunit alpha (P28793; by sequence model)
- Pseudomonas paraeruginosa (strain DSM 24068 / PA7) (Pseudomonas aeruginosa (strain PA7)): fadB, Fatty acid oxidation complex subunit alpha (A6V382; by sequence model)
- Pseudomonas putida (Arthrobacter siderocapsulatus): fadB, Fatty acid oxidation complex subunit alpha (Q9AHY3; by sequence model)
- Pseudomonas putida (strain ATCC 47054 / DSM 6125 / CFBP 8728 / NCIMB 11950 / KT2440): fadB, Fatty acid oxidation complex subunit alpha (Q88L02; by sequence model)
- Pseudomonas putida (strain ATCC 700007 / DSM 6899 / JCM 31910 / BCRC 17059 / LMG 24140 / F1): fadB, Fatty acid oxidation complex subunit alpha (A5W6H0; by sequence model)
- Pseudomonas putida (strain GB-1): fadB, Fatty acid oxidation complex subunit alpha (B0KH74; by sequence model)
- Pseudomonas putida (strain W619): fadB, Fatty acid oxidation complex subunit alpha (B1J5A5; by sequence model)
- Pseudomonas savastanoi pv. phaseolicola (strain 1448A / Race 6) (Pseudomonas syringae pv. phaseolicola (strain 1448A / Race 6)): fadB, Fatty acid oxidation complex subunit alpha (Q48GW3; by sequence model)
- Pseudomonas syringae pv. syringae (strain B728a): fadB, Fatty acid oxidation complex subunit alpha (Q4ZRA0; by sequence model)
- Pseudomonas syringae pv. tomato (strain ATCC BAA-871 / DC3000): fadB, Fatty acid oxidation complex subunit alpha (Q87ZB2; by sequence model)
- Psychrobacter arcticus (strain DSM 17307 / VKM B-2377 / 273-4): fadB, Fatty acid oxidation complex subunit alpha (Q4FQC6; by sequence model)
- Psychrobacter cryohalolentis (strain ATCC BAA-1226 / DSM 17306 / VKM B-2378 / K5): fadB, Fatty acid oxidation complex subunit alpha (Q1Q8J9; by sequence model)
- Psychrobacter sp. (strain PRwf-1): fadB, Fatty acid oxidation complex subunit alpha (A5WH99; by sequence model)
- Rickettsia felis (strain ATCC VR-1525 / URRWXCal2) (Rickettsia azadi): RF_0890, Putative fatty acid oxidation complex trifunctional enzyme (Q4UL32)
- Rickettsia prowazekii (strain Madrid E): RP560, Putative fatty acid oxidation complex trifunctional enzyme (Q9ZCZ1)
- Rickettsia typhi (strain ATCC VR-144 / Wilmington): RT0547, Putative fatty acid oxidation complex trifunctional enzyme (Q68WH7)
- Saccharomyces cerevisiae (strain ATCC 204508 / S288c) (Baker's yeast): ECI1, 3,2-trans-enoyl-CoA isomerase (Q05871)
- Salmonella agona (strain SL483): fadB, Fatty acid oxidation complex subunit alpha (B5EZW0; by sequence model)
- Salmonella choleraesuis (strain SC-B67): fadB, Fatty acid oxidation complex subunit alpha (Q57HM6; by sequence model)
- Salmonella enteritidis PT4 (strain P125109): fadB, Fatty acid oxidation complex subunit alpha (B5QW85; by sequence model)
- Salmonella gallinarum (strain 287/91 / NCTC 13346): fadB, Fatty acid oxidation complex subunit alpha (B5RFL6; by sequence model)
- Salmonella newport (strain SL254): fadB, Fatty acid oxidation complex subunit alpha (B4SZ85; by sequence model)
- Salmonella paratyphi A (strain AKU_12601): fadB, Fatty acid oxidation complex subunit alpha (B5BIZ0; by sequence model)
- Salmonella paratyphi A (strain ATCC 9150 / SARB42): fadB, Fatty acid oxidation complex subunit alpha (Q5PKQ2; by sequence model)
- Salmonella paratyphi B (strain ATCC BAA-1250 / SPB7): fadB, Fatty acid oxidation complex subunit alpha (A9MYB0; by sequence model)
- Salmonella schwarzengrund (strain CVM19633): fadB, Fatty acid oxidation complex subunit alpha (B4TNZ1; by sequence model)
- Salmonella typhi: fadB, Fatty acid oxidation complex subunit alpha (Q8Z3C6; by sequence model)
- Salmonella typhimurium (strain LT2 / SGSC1412 / ATCC 700720): fadB, Fatty acid oxidation complex subunit alpha (Q9L6L5; by sequence model)
- Serratia proteamaculans (strain 568): fadB, Fatty acid oxidation complex subunit alpha (A8G8D1; by sequence model)
- Shewanella amazonensis (strain ATCC BAA-1098 / SB2B): fadB, Fatty acid oxidation complex subunit alpha (A1S1I8; by sequence model)
- Shewanella baltica (strain OS155 / ATCC BAA-1091): fadB, Fatty acid oxidation complex subunit alpha (A3CYJ4; by sequence model)
- Shewanella baltica (strain OS185): fadB, Fatty acid oxidation complex subunit alpha (A6WHA0; by sequence model)
- Shewanella baltica (strain OS195): fadB, Fatty acid oxidation complex subunit alpha (A9KU91; by sequence model)
- Shewanella baltica (strain OS223): fadB, Fatty acid oxidation complex subunit alpha (B8E3R3; by sequence model)
- Shewanella frigidimarina (strain NCIMB 400): fadB, Fatty acid oxidation complex subunit alpha (Q08A39; by sequence model)
- Shewanella halifaxensis (strain HAW-EB4): fadB, Fatty acid oxidation complex subunit alpha (B0TLB9; by sequence model)
- Shewanella loihica (strain ATCC BAA-1088 / PV-4): fadB, Fatty acid oxidation complex subunit alpha (A3Q8U4; by sequence model)
- Shewanella oneidensis (strain ATCC 700550 / JCM 31522 / CIP 106686 / LMG 19005 / NCIMB 14063 / MR-1): fadB, Fatty acid oxidation complex subunit alpha (Q8EKR9; by sequence model)
- Shewanella pealeana (strain ATCC 700345 / ANG-SQ1): fadB, Fatty acid oxidation complex subunit alpha (A8GYG0; by sequence model)
- Shewanella piezotolerans (strain WP3 / JCM 13877): fadB, Fatty acid oxidation complex subunit alpha (B8CH91; by sequence model)
- Shewanella putrefaciens (strain CN-32 / ATCC BAA-453): fadB, Fatty acid oxidation complex subunit alpha (A4Y1B6; by sequence model)
- Shewanella sediminis (strain HAW-EB3): fadB, Fatty acid oxidation complex subunit alpha (A8FP63; by sequence model)
- Shewanella sp. (strain ANA-3): fadB, Fatty acid oxidation complex subunit alpha (A0KR50; by sequence model)
- Shewanella sp. (strain MR-4): fadB, Fatty acid oxidation complex subunit alpha (Q0HPB7; by sequence model)
- Shewanella sp. (strain MR-7): fadB, Fatty acid oxidation complex subunit alpha (Q0I0T3; by sequence model)
- Shewanella sp. (strain W3-18-1): fadB, Fatty acid oxidation complex subunit alpha (A1RDW6; by sequence model)
- Shewanella woodyi (strain ATCC 51908 / MS32): fadB, Fatty acid oxidation complex subunit alpha (B1KCZ3; by sequence model)
- Shigella boydii serotype 18 (strain CDC 3083-94 / BS512): fadB, Fatty acid oxidation complex subunit alpha (B2TVJ5; by sequence model)
- Shigella dysenteriae serotype 1 (strain Sd197): fadB, Fatty acid oxidation complex subunit alpha (Q32A21; by sequence model)
- Shigella flexneri: fadB, Fatty acid oxidation complex subunit alpha (Q83PG1; by sequence model)
- Shigella flexneri serotype 5b (strain 8401): fadB, Fatty acid oxidation complex subunit alpha (Q0SZ36; by sequence model)
- Shigella sonnei (strain Ss046): fadB, Fatty acid oxidation complex subunit alpha (Q3YVC1; by sequence model)
- Stutzerimonas stutzeri (strain A1501) (Pseudomonas stutzeri): fadB, Fatty acid oxidation complex subunit alpha (A4VKA3; by sequence model)
- Vibrio atlanticus (strain LGP32) (Vibrio splendidus (strain Mel32)): fadB, Fatty acid oxidation complex subunit alpha (B7VGL4; by sequence model)
- Vibrio campbellii (strain ATCC BAA-1116): fadB, Fatty acid oxidation complex subunit alpha (A7N1D2; by sequence model)
- Vibrio cholerae serotype O1 (strain ATCC 39315 / El Tor Inaba N16961): fadB, Fatty acid oxidation complex subunit alpha (Q9KNI1; by sequence model)
- Vibrio cholerae serotype O1 (strain ATCC 39541 / Classical Ogawa 395 / O395): fadB, Fatty acid oxidation complex subunit alpha (A5F465; by sequence model)
- Vibrio cholerae serotype O1 (strain M66-2): fadB, Fatty acid oxidation complex subunit alpha (C3LSI3; by sequence model)
- Vibrio parahaemolyticus serotype O3:K6 (strain RIMD 2210633): fadB, Fatty acid oxidation complex subunit alpha (Q87TN9; by sequence model)
- Vibrio vulnificus (strain CMCP6): fadB, Fatty acid oxidation complex subunit alpha (Q8DDK6; by sequence model)
- Vibrio vulnificus (strain YJ016): fadB, Fatty acid oxidation complex subunit alpha (Q7MQH9; by sequence model)
- Yersinia enterocolitica serotype O:8 / biotype 1B (strain NCTC 13174 / 8081): fadB, Fatty acid oxidation complex subunit alpha (A1JIG4; by sequence model)
- Yersinia pestis: fadB, Fatty acid oxidation complex subunit alpha (Q8ZAN0; by sequence model)
- Yersinia pestis (strain Pestoides F): fadB, Fatty acid oxidation complex subunit alpha (A4TR27; by sequence model)
- Yersinia pestis bv. Antiqua (strain Angola): fadB, Fatty acid oxidation complex subunit alpha (A9R754; by sequence model)
- Yersinia pestis bv. Antiqua (strain Antiqua): fadB, Fatty acid oxidation complex subunit alpha (Q1C2C4; by sequence model)
- Yersinia pestis bv. Antiqua (strain Nepal516): fadB, Fatty acid oxidation complex subunit alpha (Q1CN99; by sequence model)
- Yersinia pseudotuberculosis serotype I (strain IP32953): fadB, Fatty acid oxidation complex subunit alpha (Q66FR8; by sequence model)
- Yersinia pseudotuberculosis serotype IB (strain PB1/+): fadB, Fatty acid oxidation complex subunit alpha (B2K0Z6; by sequence model)
- Yersinia pseudotuberculosis serotype O:1b (strain IP 31758): fadB, Fatty acid oxidation complex subunit alpha (A7FDF2; by sequence model)
- Yersinia pseudotuberculosis serotype O:3 (strain YPIII): fadB, Fatty acid oxidation complex subunit alpha (B1JP63; by sequence model)

Literature: PMID:12106015, PMID:2303409, PMID:9417087, PMID:23351063
